Organism: Mus musculus
Source: TRRUST v2
Content: regulatory links found by sentence-based text mining and checked by hand

Activated targets (1):
- Ubtfl1 (upstream binding transcription factor, RNA polymerase I-like 1): PMID 26092847

Transcription factor: Chd1 (chromodomain helicase DNA binding protein 1)
